Reaction class: C1c-C5a:*-*:C1a+C5a+O1a-C1a+C5a+O5a
KEGG reaction class RC00205 (atom-type changes at the reaction centre, the different atoms and the matched atoms)

## Substrate-product pairs
- Acetoin / Diacetyl
- Diacetyl / (R)-Acetoin
- Diacetyl / (S)-Acetoin
- 6-Pyruvoyltetrahydropterin / 6-Lactoyl-5,6,7,8-tetrahydropterin

## Reactions
- Acetoin + NAD+ <=> Diacetyl + NADH + H+ (R02343)
- (R)-Acetoin + NAD+ <=> Diacetyl + NADH + H+ (R02855)
- (R)-Acetoin + NADP+ <=> Diacetyl + NADPH + H+ (R02856)
- 6-Lactoyl-5,6,7,8-tetrahydropterin + NADP+ <=> 6-Pyruvoyltetrahydropterin + NADPH + H+ (R04285)
- Diacetyl + NADH + H+ <=> (S)-Acetoin + NAD+ (R09078)

## Pathways
- Butanoate metabolism (rn00650)
- Folate biosynthesis (rn00790)
- Metabolic pathways (rn01100)
- Biosynthesis of secondary metabolites (rn01110)

## Orthologs
- (R,R)-butanediol dehydrogenase / meso-butanediol dehydrogenase / diacetyl reductase [EC:1.1.1.4 1.1.1.- 1.1.1.303] (K00004)
- aldehyde reductase [EC:1.1.1.21] (K00011)
- carbonyl reductase 1 [EC:1.1.1.184 1.1.1.189 1.1.1.197] (K00079)
- meso-butanediol dehydrogenase / (S,S)-butanediol dehydrogenase / diacetyl reductase [EC:1.1.1.- 1.1.1.76 1.1.1.304] (K03366)
- meso-butanediol dehydrogenase / (S,S)-butanediol dehydrogenase / diacetyl reductase [EC:1.1.1.- 1.1.1.76 1.1.1.304] (K18009)
